Sterol biosynthesis
Organism: Homo sapiens
Source: UniProt keyword, keyword

Members (26):
1. CH25H, CYB5R1, CYB5R2, CYB5R3, CYP51A1, DHCR24, DHCR7, EBP, ERG28, FDFT1, FDPS, HMGCR, HMGCS1, HMGCS2, IDI1, IDI2, LBR, MSMO1, MVD, MVK, NSDHL, PMVK, PRKAA1, PRKAA2, SC5D, TM7SF2